Regulation of genes of Cell Cycle pathway during senescence induction in HFF strains
Conserved genes and pathways in primary human fibroblast strains undergoing replicative and radiation induced senescence. Shiva Marthandan, et al. Biol Res. 2016;49:34. PMC4963952, Fig. 5

Regulation of genes of Cell Cycle pathway during senescence induction in HFF strains. Genes of the “cell cycle” pathway which are significantly up- (green) and down- (red) regulated (log2 fold change >1) during irradiation induced senescence (120 h after 20 Gy irradiation) in HFF strains. Orange and blue colors signify genes which are commonly up- (orange) and down-regulated (blue) during both, irradiation induced and replicative senescence

Text mining of the figure suggests these Homo sapiens genes: PRKDC, SMC3, CDC14A, CDC45, TTK, TGFB2, PLK1, CDC25C, CDKN2B, CDC20, CCNB1, MAL, BUB3, PCNA, CHEK1, CDC25A, MAD2L2, CDK2, BUB1B, RBL1, CCNA2, CDK1, CDC6, ORC6, CDC7, DBF4, PKMYT1
